Equation: L-lysine = (3R)-3-methyl-D-ornithine
Left side:
- L-lysine [L-lysinium(1+)]: CHEBI:32551; formula C6H15N2O2, charge 1; SMILES [NH3+]CCCC[C@H]([NH3+])C(=O)[O-]
Right side:
- (3R)-3-methyl-D-ornithine [(3R)-3-methyl-D-ornithine(1+)]: CHEBI:64642; formula C6H15N2O2, charge 1; SMILES C[C@H](CC[NH3+])[C@@H]([NH3+])C(=O)[O-]
Reaction SMILES (left to right): [NH3+]CCCC[C@H]([NH3+])C(=O)[O-]>>C[C@H](CC[NH3+])[C@@H]([NH3+])C(=O)[O-]
Status: approved, chemically balanced.

Enzymes curated in Swiss-Prot (2 proteins, 2 organisms):
- Methanosarcina barkeri (strain Fusaro / DSM 804): pylB (Q46E78; physiological direction left-to-right; experimental; PMID:38426440)
- Methanosarcina acetivorans (strain ATCC 35395 / DSM 2834 / JCM 12185 / C2A): pylB (Q8TUB9; physiological direction left-to-right; by similarity)

Literature: PMID:38426440, PMID:22095926, PMID:21455182

Enzyme classification: EC 5.4.99.58, methylornithine synthase
Cross-references: MetaCyc RXN-13074; KEGG R10010
Rhea entry RHEA:32759.
